Pathway figure: Role of proline under changing environments
Paper: Role of proline under changing environments. Shamsul Hayat, et al. Plant Signal Behav. 2012 Nov 1;7(11):1456-1466. PMC3548871, F1

Caption: Figure 1. Proline metabolism in higher plants. Solid lines represents the biosynthetic pathway while catabolic pathways are shown with dashed lines. BAC, basic amino acid transporter (for arginine and ornithine exchange); Glu, glutamate; G/P, mitochondrial glutamate/proline antiporter; KG, α-ketoglutarate; P, mitochondrial proline transporter; Pi, inorganic phosphate; ProT, proline transporter; ?, unknown transporters. (Figure adapted from Szabados and Savoure [151])
